Reaction: dTDP (MNXM152) + mycinamicin VI (MNXM5221) = Mycinamicin VII (MNXM62692) + dTDP-6-deoxy-alpha-D-allose (MNXM7335)
Mass and charge balanced.
Compounds:
- dTDP (MNXM152; chebi:58369), C10H13N2O11P2, charge -3, SMILES CC1=CN([C@H]2C[C@H](O)[C@@H](COP(=O)([O-])OP(=O)([O-])[O-])O2)C(=O)NC1=O
- mycinamicin VI (MNXM5221; chebi:63311), C35H58NO11, charge 1, SMILES CC[C@H]1OC(=O)/C=C/[C@H](C)[C@@H](O[C@@H]2O[C@H](C)C[C@H]([NH+](C)C)[C@H]2O)[C@@H](C)C[C@@H](C)C(=O)/C=C/C=C/[C@@H]1CO[C@@H]1O[C@H](C)[C@@H](O)[C@@H](O)[C@H]1O
- Mycinamicin VII (MNXM62692; chebi:80019), C29H47NO7, charge 0, SMILES CC[C@H]1OC(=O)/C=C/[C@H](C)[C@@H](O[C@@H]2O[C@H](C)C[C@H](N(C)C)[C@H]2O)[C@@H](C)C[C@@H](C)C(=O)/C=C/C=C/[C@@H]1CO
- dTDP-6-deoxy-alpha-D-allose (MNXM7335; chebi:74143), C16H24N2O15P2, charge -2, SMILES CC1=CN([C@H]2C[C@H](O)[C@@H](COP(=O)([O-])OP(=O)([O-])O[C@H]3O[C@H](C)[C@@H](O)[C@@H](O)[C@H]3O)O2)C(=O)NC1=O

The same reaction in each source database:
- KEGG: dTDP-6-deoxy-D-allose + Mycinamicin VII <=> Mycinamicin VI + dTDP
- MetaCyc: dTDP-6-deoxy-alpha-D-allose + mycinamicin VII => mycinamicin VI + dTDP + H+
- ModelSEED: dTDP-6-deoxy-D-allose + Mycinamicin VII = dTDP + Mycinamicin VI

Names: dTDP-6-deoxy-alpha-D-allose:mycinamicin-VII 21-O-6-deoxy-beta-D-allosyltransferase
EC numbers: 2.4.1; 2.4.1.-
Source identifiers: KEGG R10874, MetaCyc RXN-15052, ModelSEED rxn48415
MetaNetX MNXR114186
